Compound: 5-Hydroxyconiferaldehyde
KEGG compound C12204

## Properties
- Formula: C10H10O4
- Exact mass: 194.0579
- Mol weight: 194.18

## Reactions
- 5-Hydroxyferuloyl-CoA + NADPH + H+ <=> 5-Hydroxyconiferaldehyde + CoA + NADP+ (R06569, EC 1.2.1.44)
- 5-Hydroxyconiferaldehyde + NADPH + H+ <=> 5-Hydroxyconiferyl alcohol + NADP+ (R06570, EC 1.1.1.195)
- Coniferyl aldehyde + NADPH + H+ + Oxygen <=> 5-Hydroxyconiferaldehyde + NADP+ + H2O (R06572, EC 1.14.13.-)
- 5-Hydroxyconiferaldehyde + S-Adenosyl-L-methionine <=> Sinapoyl aldehyde + S-Adenosyl-L-homocysteine (R06576, EC 2.1.1.68)

## Pathways
- Phenylpropanoid biosynthesis (map00940)
- Biosynthesis of phenylpropanoids (map01061)
- Metabolic pathways (map01100)
- Biosynthesis of secondary metabolites (map01110)

## Modules
- Monolignol biosynthesis, phenylalanine/tyrosine => monolignol (M00039)

## Classification
- Phytochemical compounds > Phenylpropanoids > Monolignols > Sinapate derivatives

## Cross-references
- CAS: 249647-14-1
- PubChem: 14350
- ChEBI: 31134
- KNApSAcK: C00007611
- J-GLOBAL: J1.181.065I J1.273.258I
